MED11: pathway-derived functional interactions
Reactome functional interaction network. Organism: Homo sapiens.

MED11 acts on and is inhibited (-) by [activation, inhibition] TGFB1, TNF, WNT1, WNT10B.
MED11 inhibits (-) and is acted on by [activation, inhibition, same reaction] CEBPA.
MED11 is acted on by [expression control] SIX5.
MED11 is functionally linked, without direction, to [same complex, same reaction, shared input] CREBBP, HELZ2, NCOA1, NCOA2, RXRA.
MED11 is functionally linked, without direction, to [same complex, same reaction] MED1.
MED11 is functionally linked, without direction, to [same complex, shared input] EP300, FAM120B, NCOA3, PPARG, PPARGC1A, THRAP3.
MED11 is functionally linked, without direction, to [same complex] CCNC, CDK19, CDK8, MED10, MED12, MED13, MED13L, MED14, MED15, MED16, MED17, MED18, MED19, MED20, MED21, MED22, MED23, MED24, MED25, MED26, MED27, MED28, MED29, MED30, MED31, MED4, MED6, MED7, MED8, MED9.
MED11 is functionally linked, without direction, to [same reaction] CARM1, CCND3, CDK4, CEBPB, CHD9, EBF1, NCOA6, PPARA, SMARCD3, TBL1X, TBL1XR1, TGS1.
MED11 is functionally linked, without direction, to [shared input] FABP4, HDAC3, NCOR1, NCOR2.